Organism: Mus musculus

Ligands in cell-cell communication lists:
1. C3 (Complement C3): listed by Baccin 2020, Cain 2020, CellTalkDB, ConnectomeDB2025, LIANA mouse consensus, NicheNet v1, OmniPath ligrecextra, Skelly 2018; inferred from the human pair; predicted; secreted ligand; curators' verdict: irrelevant; PMID 19025110, 11773063
2. Hc: listed by Baccin 2020, CellTalkDB, ConnectomeDB2025, Ding 2016, LIANA mouse consensus, NicheNet v1, Skelly 2018; inferred from the human pair; secreted ligand; curators' verdict: not expressed; PMID 25568220, 11773063, 12899627
3. C4b (Complement C4-B): listed by Baccin 2020, LIANA mouse consensus, OmniPath ligrecextra; secreted ligand; curators' verdict: irrelevant; PMID 11773063
4. C4a (Complement C4-A): listed by LIANA mouse consensus
5. C5 (Complement C5): listed by OmniPath ligrecextra; stimulation; PMID 11773063, 12899627

Receptor: C5ar2
Protein name: C5a anaphylatoxin chemotactic receptor 2